PHF1 (Homo sapiens): relations recorded in Comparative Toxicogenomics Database
This database curates links between chemicals and genes. Its gene-to-gene pairs are inferred by rule, often only because both genes are linked to the same chemical, so the cited papers may not show a direct effect.

PHF1 has its expression controlled by INS [PMID 28628672]; NOG [PMID 27188386].
PHF1 is affected by 3-isobutyl-1-methyl-7H-xanthine [PMID 28628672]; Arsenic Trioxide [PMID 25258189]; Copper [PMID 20971185]; FR900359 [PMID 37730182]; Lactic Acid [PMID 30851411]; N(alpha)-methyl-L-tryptophan [PMID 31054353]; aflatoxin B1 [PMID 27153756]; atrazine [PMID 22378314]; benzo[a]pyrene [PMID 21715664, 22316170, 27901495]; bisphenol F [PMID 28628672]; bortezomib [PMID 20977926]; caffeine [PMID 35688186]; calcitriol [PMID 21592394]; cobalt dichloride [PMID 19320972, 19376846, 24386269]; copper(II) oxide [PMID 22077320]; cyclosporin A [PMID 20106945, 25562108, 27989131]; dexamethasone [PMID 28628672]; dorsomorphin [PMID 27188386]; ethyl methanesulfonate [PMID 23649840]; formaldehyde [PMID 23649840]; geraniol [PMID 27683099]; indometacin [PMID 28628672]; lead(0) [PMID 28903495]; linalool [PMID 27683099]; methyl methanesulfonate [PMID 23649840].
PHF1 is affected by nickel sulfate [PMID 22714537]; silicon dioxide [PMID 25895662]; sodium arsenite [PMID 29319823]; testosterone [PMID 21592394]; valproic acid [PMID 23179753, 25064622, 25979313, 26272509, 27188386, 29154799]; vorinostat [PMID 27188386].